beta-glucan degradation locus of Bacteroides ovatus (PUL0170)
============================================================

Experimentally studied polysaccharide utilization locus (dbCAN-PUL).
Substrate: beta-glucan
Direction: degradation
Organism: Bacteroides ovatus
Genome: NZ_DS264579.1, 171439-188331
Loci: BACOVA_RS11920-BACOVA_RS11950 ( BACOVA_02738-BACOVA_02745)
Evidence: enzyme activity assay
PMID: 29141231
CAZyme families: GH3,GH16,GH3

Genes in order:

BACOVA_RS11920, 1-2403 (+): CAZyme, GH3
BACOVA_RS11925, 2901-6872 (+): transcription factor, HTH_AraC,DBD-SUPERFAMILY + 0035607
BACOVA_RS11930, 7491-8306 (+): CAZyme, GH16
BACOVA_RS11935, 8327-11515 (+): transporter, TC 1.B.14.6.2
BACOVA_RS11940, 11527-13203 (+): transporter, TC 8.A.46.2.1
BACOVA_RS11945, 13224-14486 (+)
BACOVA_RS11950, 14599-16893 (+): CAZyme, GH3